Causal activity model. Organism: Danio rerio.

1. activity of iqgap3 [mutant phenotype: PMID 40239295]
   is causally upstream of or within neuromast hair cell development [mutant phenotype: PMID 40239295]
2. activity of iqgap3 [mutant phenotype: PMID 40239295]
   is causally upstream of or within auditory behavior [mutant phenotype: PMID 40239295]

Gene products: iqgap3

Model: Neuromast hair cell development enabled by iqgap3 Drer